MNXR150278: reaction in the MetaNetX namespace

Reaction: cathinone (MNXM3559) = (-)-norephedrine (MNXM738478)
Not balanced or not checked.

The same reaction in each source database:
- KEGG R08466: Cathinone <=> (-)-Norephedrine
- ModelSEED rxn39902: 2 H+ + Cathinone = (-)-Norephedrine
